MNXR161829: Phospholipid: diacylglycerol acyltransferase (18:1(9Z)/16:1(9Z)/18:1(9Z))

Reaction: Phosphatidylethanolamine(16:1(9Z)/18:1(9Z)) + 1,2-Diacyl-sn-glycerol (1-(9Z)-octadecenoyl,2-(9Z)-hexadecenoyl, 18:1(9Z)/16:1(9Z)) = Triacylglycerol (18:1(9Z)/16:1(9Z)/18:1(9Z)) + a 1-acyl-sn-glycero-3-phosphoethanolamine (n-C16:1)
Not balanced or not checked.
Compounds:
- Phosphatidylethanolamine(16:1(9Z)/18:1(9Z)) (MNXM1093858; biggM:pe1619Z1819Z)
- 1,2-Diacyl-sn-glycerol (1-(9Z)-octadecenoyl,2-(9Z)-hexadecenoyl, 18:1(9Z)/16:1(9Z)) (MNXM147343; biggM:12dgr1819Z1619Z)
- Triacylglycerol (18:1(9Z)/16:1(9Z)/18:1(9Z)) (MNXM1094217; biggM:tag1819Z1619Z1819Z)
- a 1-acyl-sn-glycero-3-phosphoethanolamine (n-C16:1) (MNXM6601; metacycM:CPD0-2151), C21H42NO7P, charge 0, SMILES CCCCCCCCC=CCCCCCC(=O)OC[C@@H](O)COP(=O)([O-])OCC[NH3+]

The same reaction in each source database:
- BiGG PLDAGAT_OLE_HDE_OLE_PE_11_c (Phospholipid: diacylglycerol acyltransferase (18:1(9Z)/16:1(9Z)/18:1(9Z))): 1-Acyl-sn-glycero-3-phosphoethanolamine (n-C16:1) + Triacylglycerol (18:1(9Z)/16:1(9Z)/18:1(9Z)) = 1,2-Diacyl-sn-glycerol (1-(9Z)-octadecenoyl,2-(9Z)-hexadecenoyl, 18:1(9Z)/16:1(9Z)) + Phosphatidylethanolamine(16:1(9Z)/18:1(9Z))
